Organism: Homo sapiens
Source: HGNC, mainclass

Members (5):
1. DLAT, DLD, PDHA1, PDHB, PDHX

Category: Pyruvate dehydrogenase complex